Pathway of lysosomal sphingolipid degradation
Gangliosides and Gangliosidoses: Principles of Molecular and Metabolic Pathogenesis. Konrad Sandhoff, et al. J Neurosci. 2013 Jun 19;33(25):10195-10208. PMC6618597, F1

Pathway of lysosomal sphingolipid degradation. The eponyms of known metabolic diseases and those of SAPs (red) necessary for in vivo degradation are indicated. Hydrolases are given in green. Heterogeneity in the lipid part of the sphingolipids is not indicated. Variant AB, Variant AB of GM2-gangliosidosis [deficiency of GM2-activator protein (GM2-AP)]; Sap, sphingolipid activator protein (modified from ).
